desmoglein 1
KEGG ortholog K07596
Symbol: DSG1

Pathways
  Cornified envelope formation (map04382)
  Cadherin signaling (map04519)
  Staphylococcus aureus infection (map05150)

Diseases
  Striate palmoplantar keratoderma (H00717)
  Congenital erythroderma with palmoplantar keratoderma, hypotrichosis, and hyper-IgE (H03008)

Functional classification
  KEGG Orthology (KO) > Brite Hierarchies > Protein families: signaling and cellular processes > Cell adhesion molecules
  Cell adhesion molecules > Cadherins > Major cadherins

Genes in model organisms
  Homo sapiens (human): DSG1
  Mus musculus (house mouse): Dsg1a, Dsg1c, Dsg1b
  Rattus norvegicus (rat): Dsg1

References
  Delva E et al. The desmosome. Cold Spring Harb Perspect Biol 1:a002543 (2009) doi:10.1101/cshperspect.a002543
  Dubash AD et al. The GEF Bcr activates RhoA/MAL signaling to promote keratinocyte differentiation via desmoglein-1. J Cell Biol 202:653-66 (2013) doi:10.1083/jcb.201304133
